Reaction: H2O + 5-Phosphonooxy-L-lysine <-> Phosphate + NH3 + L-2-Aminoadipate 6-semialdehyde (SABIO-RK)

Homo sapiens: 5-phosphooxy-L-lysine phospho-lyase (EC 4.2.3.134), PHYKPL (Q8IUZ5). Source: Molecular identification of hydroxylysine kinase and of ammoniophospholyases acting on 5-phosphohydroxy-L-lysine and phosphoethanolamine (PMID 22241472).
  H2O + 5-Phosphonooxy-L-lysine => L-2-Aminoadipate 6-semialdehyde + NH3 + Phosphate; tissue kidney; cofactor Pyridoxal phosphate; recombinant; 30 °C; Km(5-Phosphonooxy-L-lysine) 1.69e-05 ± 4.5e-06 M, concentration(Pyridoxal phosphate) 5e-06 M, concentration(5-Phosphonooxy-L-lysine) 0 to 0.0004 M, concentration(unknown compound) 0.09 mg/ml, Vmax 4.267e-06 ± 2.5e-07 mol s^-1 g^-1
  H2O + 5-Phosphonooxy-L-lysine => NH3 + L-2-Aminoadipate 6-semialdehyde + Phosphate; tissue kidney; cofactor Pyridoxal phosphate